Lipoprotein biosynthesis (diacylglyceryl transfer) in Mycobacterium bovis (strain ATCC BAA-935 / AF2122/97)

Class: Protein modification

Member: Phosphatidylglycerol--prolipoprotein diacylglyceryl transferase, gene lgt (BQ2027_MB1640), UniProt Q7VEW5, EC 2.5.1.145
  L-cysteinyl-[prolipoprotein] + a 1,2-diacyl-sn-glycero-3-phospho-(1'-sn-glycerol) = an S-1,2-diacyl-sn-glyceryl-L-cysteinyl-[prolipoprotein] + sn-glycerol 1-phosphate + H(+) [RHEA:56712]
  Location: Cell membrane; Multi-pass membrane protein
  Evidence for the pathway: by sequence model
